Reduced levels of BDNF leads to Decrease of synaptogenesis
Key event relationship 448, AOP-Wiki
Upstream event: Reduced levels of BDNF
Downstream event: Decrease of synaptogenesis

Taxa (evidence): rat (high), mouse (high)
Life stages: During brain development (high)
Sex: Mixed (high)

Part of:
- Inhibition of Na+/I- symporter (NIS) leads to learning and memory impairment (AOP 54)
- Decreased thyroid hormone levels in the brain regulated via transport, metabolism and TR activation leading to decreased cognition and motor function (AOP 610)

Description:
Disruption of BDNF signaling (and other factors, such as NGF or Reelin, etc.) during brain development was shown to interfere with synaptogenesis in the hippocampus (Sanchez-Martin et al., 2013; Neal et al., 2010; Stansfiled et al., 2012). In the adult brain, BDNF is involved in synaptic plasticity (Lu et al., 2013; Leal et al., 2014), which is a fundamental process linked with learning and memory. Synaptic dysfunction is a key pathophysiological hallmark in neurodegenerative disorders, including Alzheimer's disease, and synaptic repair therapies based on the use of trophic factors, such as BDNF, are currently under consideration (Lu et al., 2013).
BDNF is released by the BDNF-producing neurons of the CNS and binds to Trk-B of the PV-interneurons, an interaction necessary for the subsequent developmental effects of this neurotrophin (Polleux et al., 2002; Jin et al., 2003; Rico et al., 2002; Aguado et al., 2003). BDNF promotes the morphological and neurochemical maturation of hippocampal and neocortical interneurons and promotes GABAergic synaptogenesis (Danglot et al., 2006; Hu and Russek, 2008).
BDNF plays an important role in axonal and dendritic differentiation during embryonic stages of neuronal development, as well as in the formation and maturation of dendritic spines during postnatal development (Chapleau et al., 2009). Recent studies have also implicated vesicular trafficking of BDNF via secretory vesicles, and both secretory and endosomal trafficking of vesicles containing synaptic proteins, such as neurotransmitter and neurotrophin receptors, in the regulation of axonal and dendritic differentiation, and in dendritic spine morphogenesis. Abnormalities in dendritic and synaptic structure are consistently observed in human neurodevelopmental disorders associated with mental retardation, as well as in mouse models of these disorders (Chapleau et al., 2009).

Biological plausibility:
BDNF, in addition to its pro-survival effects, has powerful synaptic effects, promoting synaptic transmission, synaptic plasticity and synaptogenesis (Lu et al., 2013; Sanchez-Martin et al., 2013; Neal et al., 2010; Stansfiled et al., 2012; Danglot et al., 2006; Hu and Russek, 2008). NMDAR activity has been linked to the signaling of the trans-synaptic neurotorophin BDNF (Neal et al., 2010).
Use of selective agonist or antagonist of BDNF receptor TrkB demonstrates the contribution of BDNF in synaptogenesis in adult-generated neurons in the rat dentate gyrus (Ambrogini et al., 2013). In this regard, exogenous application of BDNF significantly increased the number of functional synapses in culture (Vicario-Abejon et al., 1998; Marty et al., 2000), while blocking of BDNF with antibodies greatly reduced the formation of inhibitory synapses (Seil and Drake-Baumann, 2000). Similar results were described also in an in vivo study on mutant mice characterized by deletion of the trkB gene in cerebellar precursors (obtained by Wnt1-driven Cre--mediated recombination). TrkB mutant mice showed reduced amounts of GABAergic markers and develop reduced numbers of GABAergic boutons and synaptic specializations, whilst granule and Purkinje cell dendrites appeared normal and the former presented typical numbers of excitatory synapses. This study demonstrated that TrkB is essential to the development of GABAergic neurons and the regulation of synapse formation (Rico et al., 2002). BDNF is also a potent regulator of spontaneous neuronal activity in GABAergic neurons and interneurons, as shown in in embryonic (E18) hippocampal slices (Aguado et al., 2003), and plays a critical role in controlling the emergence, complexity and networking properties of spontaneous networks.
TH deficiency during the foetal and/or the neonatal period, apart from reducing synaptogenesis, can produce several other deleterious effects for neural growth and development (e.g., such as reduced synaptic connectivity, delayed myelination, disturbed neuronal migration, deranged axonal projections, and alterations in neurotransmitters' levels), possibly through decreased BDNF levels (Koromilas et al., 2010; Shafiee et al., 2016).

Empirical evidence:
Several studies (in vitro, ex vivo, and in vivo) have shown correlations between downregulation of BDNF signaling (e.g., in trasgenic animals, or upon treatment with K252a (a BDNF receptor inhibitor) or with an antibody anti-BDNF) and synaptogenesis (and synapses) decrease:
- Westerholz et al., 2013 In recent in vitro studies with rat T3-deficient cultures of cortical GABAergic PV+ interneurons, which are subject to BDNF regulation, it was shown that the number of synaptic boutons (i.e., presynaptic terminals containing the presynaptic marker synaptophysin) was reduced, an effect that was abolished after exogenous BDNF application. Additionally, inhibition of BDNF TrkB receptors by K252a in cultures containing T3 resulted also in decreased number of synaptic boutons, as in the T3-deprived cultures. These results indicate that BDNF signaling promotes the formation of synaptic boutons and that this function is mediated by THs (T3 and T4). Additionally, T3-related increase of spontaneous network activity was remarkably reduced after addition of K252a, and also upon inhibition of mTOR pathway (with rapamycin), a pathway known to control synaptogenesis (Buckmaster et al., 2009).
- Sato et al., 2007 This study on rat cultured hippocampal slices showed that beta-estradiol (E2) induced synaptogenesis between mossy fibers (one of the major inputs to cerebellum) and hippocampal CA3 neurons by enhancing BDNF release from dentate gyrus (DG) granule cells, by increasing the expression of PSD95, a postsynaptic marker. E2 effects on in hippocampal slice cultures and subregional neuron cultures were completely inhibited by blocking the BDNF receptor (TrkB) with K252a (200 nM) or by using a function-blocking antibody to BDNF (10 μg/ml), which inhibited the expression of PSD95 induced by E2. Both K252a and the antibody anti-BDNF elicited ~ 60-70% decrease of spine density and ~ 55% decrease of presynaptic sites in dentate gyrus granule cells (measured as number of puncta/neuron).
- Schjetnan and Escobar, 2012 In this study, intrahippocampal microinfusion of BDNF (3 µg/3 µl; 0.2 µl/min,) in adult rats modified the ability of the hippocampal mossy fiber pathway to present long-term potentiation (LTP, i.e., a persistent strengthening of synapses based on recent patterns of activity) by high frequency stimulation (HFS). This indicates that BDNF initiates the metaplastic mechanisms that modify the ability of the mossy ﬁber pathway to present LTP induced by subsequent HFS. On the contrary, microinfusion of K252a (administered in combination with BDNF: 3 μg of BDNF/3 μl of K252a 20 μM; 0.2 μl/min) blocked the functional and morphological effects produced by BDNF (shown by densitometric analysis on synaptic reorganization: ~ 30% reduction of the relative area of the dorsal hippocampus in the contralateral side of HFS, and ~ 70% reduction in the ipsilateral side of HFS, compared to BDNF administered alone), supporting the role of BDNF in the regulation of synaptic plasticity.
- Schildt et al., 2013 Using field potential recordings in CA3 of adult heterozygous BDNF knockout (BDNF+/-) mice, an impairment of NMDAR-independent mossy fiber (MF)-LTP (~ 50% decrease) was observed. Additionally, inhibition of TrkB/BDNF with K252a (slices preincubated for 3 hr with 100 nM), or with the selective BDNF scavenger TrkB-Fc (slices preincubated for 3 hr with 5 μg/ml), both inhibited MF-LTP to the same extent as observed in BDNF+/- mice (K252a: ~ 60% decrease vs control slices; TrkB-Fc: ~ 50% decrease vs control slices).
- Cortés et al., 2012 Adult male Sprague-Dawley rats were treated with 6-propyl-2-thiouracil (PTU, a TPO inhibitor) (0.05% in drinking water) for 20 days to induce hypothyroidism. PTU-treated rats showed decrease serum fT4 (~ 70% decrease vs control) and tT3 (~ 45% decrease vs control) levels, and increased TSH levels (~ 9.5-fold increase over control). The hippocampus of hypothyroid adult rats displayed increased apoptosis levels in neurons and astrocyte and reactive gliosis compared with controls. The glutamatergic synapses from the stratum radiatum of CA3 from hypothyroid rats, contained lower postsynaptic density (PSD) than control rats (~ 25% lower PSD than control). This observation was in agreement with a reduced content of NMDAR subunits (NR1 and NR2A/B subunits, both subunits: ~ 25% decrease vs control) at the PSD in hypothyroid animals. Additionally, the hippocampal amount of BDNF mRNA (assessed by in situ hybridization) was higher (~ 4.8-fold increase over control) of hypothyroid rats, while the content of TrkB protein (BDNF receptor) was reduced (~ 30% decrease vs control) at the PSD of the CA3 region of hypothyroid rats, compared with controls. Even though BDNF levels were increased, the decrease of BDNF receptor (TrkB) compromises the signalling pathway under BDNF control.
- Koibuchi et al., 2001 Here newborn mice were rendered hypothyroid by administering MMI (TPO inhibitor) and perchlorate (NIS inhibitor) in drinking water to their mothers. Neurotrophin-3 (NT-3) and BDNF gene expression was depressed in the perinatal hypothyroid cerebellum. Furthermore, the expression of retinoid-receptor-related orphan nuclear hormone receptor-alpha (ROR-alpha), an orphan nuclear receptor that plays critical roles in Purkinje cell development, was also decreased. Morphologically, disappearance of the external granule cell layer was retarded and arborization of Purkinje cell dendrite was decreased in hypothyroid rats. Dendritic arborization is used as readout for synapse formation, as post-synaptic side (synaptogenesis) is mainly located on dendrites.
- Aguado et al., 2003 BDNF overexpression in transgenic embryos raised the spontaneous activity of E18 hippocampal neurons, as shown by increased number of synapses (63% more synapses in the hippocampus of BDNF transgenic embryos than in controls), and increased spontaneous neuronal activity (2.3 times more active neurons than wild type embryos, and 36.3% greater rates of activation). Moreover, BDNF transgenic embryos had higher number of GABAergic interneuron synapses, as shown by higher GAD67 mRNA (by 3-fold) and K(+)/Cl(-) KCC2 mRNA expression (by 4.3-fold) (responsible for the conversion of GABA responses from depolarizing to inhibitory), without altering the expression of GABA and glutamate ionotropic receptors. These data indicate that BDNF controls both GABAergic pre- and postsynaptic sites.
KEs proceeding the AO (decreased cognition), such as "Reduced BDNF Release" and "Decreased synaptogenesis" are also common to the AOP 13, entitled "Chronic binding of antagonist to N-methyl-D-aspartate receptors (NMDARs) during brain development induces impairment of learning and memory abilities" (https://aopwiki.org/aops/13). In this AOP 13, data on lead (Pb) exposure, as a reference chemical, are reported. These studies do not refer to TH disruption; however, they provide empirical support for this KER (Reduced release of BDNF leads to decreased synaptogenesis).
Synaptic structural plasticity was shown to be modified by Pb treatment during early (pre-weaning) or late (post-weaning) brain development in rats exposed to 2 mM Pb in drinking water for 3 weeks (Xiao et al., 2014). An iron chelator (clioquinol) can rescue the Pb-induced impairment of synaptic plasticity in hippocampus (Chen et al., 2007), showing that Pb can affect synaptogenesis and synaptic plasticity. Primary hippocampal neurons obtained from ED18 rat pups and treated with Pb (1, 2 microM) for 5 days exhibited pre-synaptic deficits due to disruption of NMDAR-dependent BDNF signaling (Neal et al., 2010; Stansfield et al., 2012). A decrease in bdnf expression was observed in mouse embryonic stem cells differentiated into neurons, if they were exposed to Pb 0.1 microM throughout the whole differentiation process (Sanchez-Martin et al., 2013). Similar alterations in gene expression patterns of neural markers (synapsin 1), neurotrophins (bdnf), transcription factors and glutamate-related genes were found in mice, when their mothers were exposed to 0-3 ppm of Pb in drinking water from 8 weeks prior to mating, through gestation and until postnatal day 10 (Sanchez-Martin et al., 2013).

Uncertainties and inconsistencies:
Alterations of BDNF signaling is probably not the only mechanism leading to impaired synaptogenesis and synaptic plasticity. Indeed NMDAR activity can also modulate nitric oxide (NO) signaling. Exogenous NO addition during Pb exposure results in complete recovery of whole-cell synaptophysin levels and partial recovery of synaptophysin and synaptobrevin in synapses in Pb-exposed neurons (Neal et al., 2012). In addition, in Wistar rats, the anti-oxidant and radical scavenger quercetin was able to relieve the impairment of synaptic plasticity induced by chronic Pb exposure (from parturition through adulthood (PND 60); 0.2% Pb in drinking water of mothers and post-weaning pups) (Hu et al., 2008), suggesting that oxidative stress can also interfere with synapse formation.
Additionally, while PTU (a TPO inhibitor) has been shown to decrease brain BDNF levels and expression in offspring born from PTU-treated rat dams (Shafiee et al. 2016; Chakraborty et al., 2012; Gilbert et al. 2016), in the study from Cortés and colleagues (Cortés et al., 2012), treatment of adult male Sprague-Dawley rats with PTU induced an increase in the amount of BDNF mRNA in the hippocampus, while the content of TrkB protein, the BDNF receptor, resulted reduced at the PSD of the CA3 region compared with controls. Treated rats presented also thinner PSD than control rats, and a reduced content of NMDAr subunits (NR1 and NR2A/B subunits) at the PSD. These indicate differential effects elicited by PTU (i.e., TPO inhibition) on BDNF expression/regulation comparing the adult vs foetal brain. However, even though BDNF levels were increased, the decrease of BDNF receptor (TrkB) compromises the signalling pathway under BDNF control.
Results variability from study to study is due to different experimental study designs, accounting for differences in brain development stages (PND vs adult), times of exposures to chemicals, and regional brain differences.

Quantitative understanding:
There is a lack of studies directly linking BDNF levels (gene and/or protein) with the quantitative analysis of synaptogenesis induced by decreased TH levels, and therefore no robust quantitative information can be provided. However, in the AOP 13 ("Chronic binding of antagonist to N-methyl-D-aspartate receptors (NMDARs) during brain development induces impairment of learning and memory abilities" https://aopwiki.org/aops/13) direct associations between Pb-induced decrease of BDNF (protein and/or mRNA) and decrease of pre- and post-synaptic proteins are discussed, supported also by quantitative analyses of spines and dendrite morphology.

Taxonomic applicability:
Empirical evidence comes from work with laboratory rodent-derived cells and brain slices, and rodent in vivo studies.

References:
Aguado F, Carmona MA, Pozas E, Aguiló A, Martínez-Guijarro FJ, Alcantara S, Borrell V, Yuste R, Ibañez CF, SorianoE. (2003). BDNF regulates spontaneous correlated activity at early developmental stages by increasing synaptogenesis and expression of the K+/Cl–co-transporter KCC2. Development 130:1267-1280.
Ambrogini P, Lattanzi D, Ciuffoli S, Betti M, Fanelli M, Cuppini R. (2013). Physical exercise and environment exploration affect synaptogenesis in adult-generated neurons in the rat dentate gyrus: possible role of BDNF. Brain Res 1534: 1-12.
Buckmaster PS, Ingram EA, Wen X. (2009). Inhibition of the mammalian target of rapamycin signaling pathway suppresses dentate granule cell axon sprouting in a rodent model of temporal lobe epilepsy. J Neurosci. Jun 24; 29(25):8259-69.
Chakraborty G, Magagna-Poveda A, Parratt C, Umans JG, MacLusky NJ, Scharfman HE. (2012). Reduced hippocampal brain-derived neurotrophic factor (BDNF) in neonatal rats after prenatal exposure to propylthiouracil (PTU). Endocrinology 153:1311–1316.
Chapleau CA, Larimore JL, Theibert A, Pozzo-Miller L. (2009). Modulation of dendritic spine development and plasticity by BDNF and vesicular trafficking: fundamental roles in neurodevelopmental disorders associated with mental retardation and autism. J Neurodev Disord;1:185–196.
Chen WH, Wang M, Yu SS, Su L, Zhu DM, She JQ, et al. (2007). Clioquinol and vitamin B12 (cobalamin) synergistically rescue the lead-induced impairments of synaptic plasticity in hippocampal dentate gyrus area of the anesthetized rats in vivo. Neuroscience 147(3): 853-864.
Cortés C, Eugenin E, Aliaga E, Carreño LJ, Bueno SM, Gonzalez PA, Gayol S, Naranjo D, Noches V, Marassi MP, Rosenthal D, Jadue C, Ibarra P, Keitel C, Wohllk N, Court F, Kalergis AM, Riedel CA. (2012). Hypothyroidism in the adult rat causes incremental changes in brain-derived neurotrophic factor, neuronal and astrocyte apoptosis, gliosis, and deterioration of postsynaptic density. Thyroid. Sep;22(9):951-63.
Danglot L, Triller A, Marty S. (2006). The development of hippocampal interneurons in rodents. Hippocampus. 16:1032-1060.
Gilbert ME, Sanchez-Huerta K, Wood C. (2016). Mild Thyroid Hormone Insufficiency During Development Compromises Activity-Dependent Neuroplasticity in the Hippocampus of Adult Male Rats. Endocrinology, Feb;157(2):774-87
Hu Y, Russek SJ. (2008). BDNF and the diseased nervous system: a delicate balance between adaptive and pathological processes of gene regulation. J Neurochem. 105:1-17.
Hu P, Wang M, Chen WH, Liu J, Chen L, Yin ST, et al. (2008). Quercetin relieves chronic lead exposure-induced impairment of synaptic plasticity in rat dentate gyrus in vivo. Naunyn Schmiedebergs Arch Pharmacol. Jul;378(1):43-51.
Jin X, Hu H, Mathers PH, Agmon A. (2003). Brain-derived neurotrophic factor mediates activity-dependent dendritic growth in nonpyramidal neocortical interneurons in developing organotypic cultures. J Neurosci 23:5662–5673.
Koibuchi N, Yamaoka S, Chin WW. (2001). Effect of altered thyroid status on neurotrophin gene expression during postnatal development of the mouse cerebellum. Thyroid 11:205–210.
Koromilas C, Liapi C, Schulpis KH, Kalafatakis K, Zarros A, Tsakiris S. Structural and functional alterations in the hippocampus due to hypothyroidism. Metab Brain Dis. 2010 Sep;25(3):339-54.
Leal G, Comprido D, Duarte CB. (2014). BDNF-induced local protein synthesis and synaptic plasticity. Neuropharmacology 76 Pt C: 639-656.
Lu B, Nagappan G, Guan X, Nathan PJ, Wren P. (2013). BDNF-based synaptic repair as a disease-modifying strategy for neurodegenerative diseases. Nat Rev Neurosci 14(6): 401-416.
Marty S, Wehrle R, Sotelo C. (2000). Neuronal activity and brain-derived neurotrophic factor regulate the density of inhibitory synapses in organotypic slice cultures of postnatal hippocampus. J Neurosci 20: 8087–8095.
Neal AP, Stansfield KH, Worley PF, Thompson RE, Guilarte TR. (2010). Lead exposure during synaptogenesis alters vesicular proteins and impairs vesicular release: potential role of NMDA receptor-dependent BDNF signaling. Toxicol Sci 116(1): 249-263.
Neal AP, Stansfield KH, Guilarte TR. (2012). Enhanced nitric oxide production during lead (Pb(2)(+)) exposure recovers protein expression but not presynaptic localization of synaptic proteins in developing hippocampal neurons. Brain Res 1439: 88-95.
Polleux F, Whitford KL, Dijkhuizen PA, Vitalis T, Ghosh A. (2002). Control of cortical interneuron migration by neurotrophins and PI3-kinase signaling. Development 129:3147–60.
Rico B, Xu B, Reichardt LF. (2002). TrkB receptor signaling is required for establishment of GABAergic synapses in the cerebellum. Nat Neurosci 5:225–233.
Sanchez-Martin FJ, Fan Y, Lindquist DM, Xia Y, Puga A. (2013). Lead induces similar gene expression changes in brains of gestationally exposed adult mice and in neurons differentiated from mouse embryonic stem cells. PLoS One 8(11): e80558.
Sato K, Akaishi T, Matsuki N, Ohno Y, Nakazawa K. (2007). beta-Estradiol induces synaptogenesis in the hippocampus by enhancing brain-derived neurotrophic factor release from dentate gyrus granule cells. Brain Res. May 30;1150:108-20.
Schildt S, Endres T, Lessmann V, Edelmann E. (2013). Acute and chronic interference with BDNF/TrkB-signaling impair LTP selectively at mossy fiber synapses in the CA3 region of mouse hippocampus. Neuropharmacology. Aug;71:247-54.
Schjetnan AG, Escobar ML. (2012). In vivo BDNF modulation of hippocampal mossy fiber plasticity induced by high frequency stimulation. Hippocampus. Jan;22(1):1-8.
Seil FJ, Drake-Baumann R. (2000). TrkB receptor ligands promote activity-dependent inhibitory synaptogenesis. J Neurosci 20: 5367–73.
Shafiee SM, Vafaei AA, Rashidy-Pour A. (2016). Effects of maternal hypothyroidism during pregnancy on learning, memory and hippocampal BDNF in rat pups: Beneficial effects of exercise. Neuroscience. Aug 4;329:151-61.
Stansfield KH, Pilsner JR, Lu Q, Wright RO, Guilarte TR. (2012). Dysregulation of BDNF-TrkB signaling in developing hippocampal neurons by Pb(2+): implications for an environmental basis of neurodevelopmental disorders. Toxicol Sci 127(1): 277-295.
Vicario-Abejon C, Collin C, McKay RD, Segal M. (1998). Neurotrophins induce formation of functional excitatory and inhibitory synapses between cultured hippocampal neurons. J Neurosci 18:7256–71
Westerholz S, de Lima AD, Voigt T. (2013). Thyroid hormone-dependent development of early cortical networks: temporal specificity and the contribution of trkB and mTOR pathways. Front Cell Neurosci 7:121.
Xiao Y, Fu H, Han X, Hu X, Gu H, Chen Y, et al. (2014). Role of synaptic structural plasticity in impairments of spatial learning and memory induced by developmental lead exposure in Wistar rats. PLoS One 9(12): e115556.